A human signalling or metabolic network element (an asterisk marks a variant)

Definition:
M6PR,SORT1(endosome) -- (RAB7A+CLN3+CLN5+Retromer) -> M6PR,SORT1(TGN)

Steps:
1. M6PR,SORT1(endosome) (M6PR, SORT1) is converted or moved to M6PR,SORT1(TGN) (M6PR, SORT1) by (RAB7A+CLN3+CLN5+Retromer) ((RAB7A+CLN3+CLN5)+(VPS29+VPS35+VPS26A, VPS26B)).

Genes:
  M6PR; mannose-6-phosphate receptor, cation dependent (GeneID 4074)
  SORT1; sortilin 1 (GeneID 6272)
  RAB7A; RAB7A, member RAS oncogene family (GeneID 7879)
  CLN3; CLN3 lysosomal/endosomal transmembrane protein, battenin (GeneID 1201)
  CLN5; CLN5 lysosomal BMP synthase (GeneID 1203)
  VPS29; VPS29 retromer complex component (GeneID 51699)
  VPS35; VPS35 retromer complex component (GeneID 55737)
  VPS26A; VPS26 retromer complex component A (GeneID 9559)
  VPS26B; VPS26 retromer complex component B (GeneID 112936)

Name of this network: Retrieval of the lysosomal sorting receptors from the endosome
KEGG network element N02016, Homo sapiens
Type: Reference

Network maps:
  Lysosome biogenesis (nt06550)

Pathways:
  Lysosome (hsa04142)

References:
  Meras I et al. Mechanisms regulating the sorting of soluble lysosomal proteins. Biosci Rep 42:231123 (2022) doi:10.1042/BSR20211856
  Yasa S et al. CLN5 and CLN3 function as a complex to regulate endolysosome function. Biochem J 478:2339-2357 (2021) doi:10.1042/BCJ20210171
  Yasa S et al. CLN3 regulates endosomal function by modulating Rab7A-effector interactions. J Cell Sci 133:jcs234047 (2020) doi:10.1242/jcs.234047
  Mamo A et al. The role of ceroid lipofuscinosis neuronal protein 5 (CLN5) in endosomal sorting. Mol Cell Biol 32:1855-66 (2012) doi:10.1128/MCB.06726-11
